MNXR134175: morphine 6-dehydrogenase

Reaction: NADH + Ethylmorphinone + H(+) = Ethylmorphine + NAD(+)
Mass and charge balanced.
Compounds:
- NADH (MNXM10; chebi:57945), C21H27N7O14P2, charge -2, SMILES NC(=O)C1=CN([C@@H]2O[C@H](COP(=O)([O-])OP(=O)([O-])OC[C@H]3O[C@@H](N4C=NC5=C4N=CN=C5N)[C@H](O)[C@@H]3O)[C@@H](O)[C@H]2O)C=CC1
- Ethylmorphinone (MNXM164764; sabiorkM:24827), C19H21NO3, charge 0, SMILES CCOC1=C2O[C@H]3C(=O)C=C[C@H]4[C@H]5CC(=C2[C@@]34CCN5C)C=C1
- H(+) (MNXM1; mnx:PROTON), H, charge 1, SMILES [H+]
- Ethylmorphine (MNXM737756; chebi:4902), C19H23NO3, charge 0, SMILES CCOC1=CC=C2C[C@@H]3[C@@H]4C=C[C@H](O)[C@@H]5OC1=C2[C@]45CCN3C
- NAD(+) (MNXM8; chebi:57540), C21H26N7O14P2, charge -1, SMILES NC(=O)C1=CC=C[N+]([C@@H]2O[C@H](COP(=O)([O-])OP(=O)([O-])OC[C@H]3O[C@@H](N4C=NC5=C4N=CN=C5N)[C@H](O)[C@@H]3O)[C@@H](O)[C@H]2O)=C1
EC numbers: 1.1.1.218 (morphine 6-dehydrogenase)

The same reaction in each source database:
- SABIO-RK 9990: NAD+ + Ethylmorphine = NADH + H+ + Ethylmorphinone
